Data on one enzyme class from the literature (BRENDA) (part 2 of 4)
Reaction and mechanism in Pseudomonas aeruginosa: nitrous oxide + 2 ferricytochrome c + H2O = 2 nitric oxide + 2 ferrocytochrome c + 2 H+ (proton transfer by a trans-mechanism, not by cis-heme b3 mechanism,analysis, overview) [Tosha 2013]; nitrous oxide + 2 ferricytochrome c + H2O = 2 nitric oxide + 2 ferrocytochrome c + 2 H+ (the reaction is nonelectrogenic, generation of a free energy profile for the entire catalytic cycle by hybrid density functional calculations. The energy profile shows that the reduction steps are endergonic and that the entire process is rate-limited by high proton uptake barriers during the reduction steps. Catalytic cycle and mechanism involving 2 different Fe atoms, modelling, detailed overview. Electrons and protons are taken from the same side of the membrane. The catalytic cycle can be divided into two parts. One part starts from the oxidized resting state with an oxo-bridge state 1, includes the two proton coupled reduction steps and results in the formation of a water molecule and the two-electron-reduced binuclear active site, states 3 and 4. The second part starts from the reduced state 4 and includes the main chemistry, that is, the reaction of two NO molecules with the reduced binuclear active site, formation and release of the nitrous oxide (N2O) molecule and ending up with the reformation of the oxidized state 1) [Blomberg 2016]
Natural substrates and products in Pseudomonas aeruginosa: 2 nitric oxide + reduced acceptor -> nitrous oxide + acceptor + H2O (cytochrome c as mediator) [Hendriks 2000]; 2 nitric oxide + reduced acceptor -> nitrous oxide + acceptor + H2O [Shapleigh 1987]; Pseudomonas aeruginosa NO reductase may contribute to the intracellular survival by acting as a counter component against the hosts defense systems [Kakishima 2007]; N2O + acceptor + H2O <=> NO + reduced acceptor [Toyofuku 2008, Giardina 2008]; the dissimilative nitrate respiration regulator DNR is involved in transcription regulation of the enzyme, apo-DNR binds heme in vitro and the heme-bound form reacts with carbon monoxide and NO, thus supporting the hypothesis that NO sensing involves gas binding to the ferrous heme, mechanism and structure, overview [Giardina 2008]; nitrous oxide + 2 ferricytochrome c + H2O -> 2 nitric oxide + 2 ferrocytochrome c + 2 H+ [Tosha 2013]; 2 nitric oxide + 2 ferrocytochrome c + 2 H+ -> nitrous oxide + 2 ferricytochrome c + H2O [Blomberg 2016, Blomberg 2017a, Blomberg 2018]
Substrates and products in Pseudomonas aeruginosa: 2 nitric oxide + reduced acceptor -> nitrous oxide + acceptor + H2O (ascorbate plus 2,3,5,6-tetramethyl-1,4-benzendiamine as electron donors) [Shapleigh 1987]; 2 nitric oxide + reduced acceptor -> nitrous oxide + acceptor + H2O (mechanism) [Kumita 2004]; 2 nitric oxide + reduced acceptor -> nitrous oxide + acceptor + H2O [Barraud 2006]; N2O + phenazine methosulfate + H2O <=> NO + reduced phenazine methosulfate (using NO donor sodium nitroprusside and a N2 atmosphere in presence of NADH) [Toyofuku 2008]; quantumchemical calculations show that the reduction of the NO molecules by the enzyme and the formation of N2O are very exergonic steps, making the rereduction of the enzyme endergonic and rate-limiting for the entire catalytic cycle. Therefore the NO reduction cannot be electrogenic, i.e. cannot take electrons and protons from the opposite sides of the membrane, since it would increase the endergonicity of the rereduction when the gradient is present, thereby increasing the rate-limiting barrier, and the reaction would become too slow. It also means that proton pumping coupled to electron transfer is not possible in cytochrome c-dependent nitric oxide reductase [Blomberg 2013]; all-atom molecular dynamics simulations within an explicit membrane/solvent environment reveal two possible proton transfer pathways leading from the periplasm to the active site, while no pathways from the cytoplasmic side are found, consistently with the experimental observations that the enzyme is not a proton pump. One of the pathways is blocked in the crystal structure and requires small structural rearrangements to allow for water channel formation. That pathway is equivalent to the functional periplasmic cavity postulated in cbb3 oxidase [Pisliakov 2012]
Cofactors in Pseudomonas aeruginosa: heme [Hendriks 2000]; phenazine methosulfate (with NADH) [Toyofuku 2008]; cytochrome c (heme containing) [Tosha 2013]; cytochrome c [Blomberg 2016, Blomberg 2017a, Blomberg 2018]; heme b [Blomberg 2017a, Blomberg 2018]; heme b3 [Blomberg 2017a, Blomberg 2018]; heme c [Blomberg 2018]
Metals and ions in Pseudomonas aeruginosa: Fe [Hendriks 2000]; Fe2+ (an iron-containing enzyme. Heme Fenonheme metal distances in the enzyme is 3.8 A) [Tosha 2013]
Inhibitors (-) in Pseudomonas aeruginosa: Triton X-100 (5% Triton X-100 results in complete inactivation after 4-5 h) [Shapleigh 1987]; CO [Kumita 2004]; 2-heptyl-3-hydroxy-4-quinolone (i.e. Pseudomonas quinolone signal or PQS, a cell-to-cell communication signal, PQS represses denitrification in vivo and regulates denitrification primarily through iron chelation, PQS signaling under anaerobic conditions, detailed overview) [Toyofuku 2008]; the dissimilative nitrate respiration regulator DNR is involved in NO-sensing and transcription regulation of the enzyme, apo-DNR binds heme in vitro and the heme-bound form reacts with carbon monoxide and NO, thus supporting the hypothesis that NO sensing involves gas binding to the ferrous heme, mechanism and structure, overview [Giardina 2008]
Specific activity in Pseudomonas aeruginosa: 0.004 µmol/min/mg (with ascorbate and 2,3,5,6-tetramethyl-1,4-benzoquinone as electron donors) [Shapleigh 1987]
Function in Pseudomonas aeruginosa: structure-based molecular dynamics simulation, overview. Active site located essential residue Glu211 of cNOR. Three conserved glutamate residues locate at the close proximity to the active site and forms a small hydrophilic cavity [Tosha 2013]; physiological function (membrane-integrated nitric oxide reductase (NOR) is an iron-containing enzyme involved in the denitrification process and catalyzes the reduction of nitric oxide (NO) to nitrous oxide (N2O) with two protons and two electrons via cleavage of the N-O bond and concomitant formation of the N-N bond. No proton transfer pathway occurs from the inside of the membrane, but via two water channels, involving residue Asp198 in channel 1 of Pseudomonas aeruginosa cNOR, channel structure analysis, overview) [Tosha 2013]; quantum chemical calculations and combination of computational and experimental data for analysis of the reduction of nitric oxide (NO) to nitrous oxide and water in the membrane enzyme, cytochrome c dependent nitric oxide reductase (cNOR). Binuclear active site modelling and structure of the cis-hyponitrite intermediate, overview [Blomberg 2016]
Localisation in Pseudomonas aeruginosa: membrane [Hendriks 2000, Shapleigh 1987, Toyofuku 2008, Tosha 2013]
Subunits in Pseudomonas aeruginosa: structure analysis of Pseudomonas aeruginosa cNOR shows that three conserved glutamate residues locate at the close proximity to the active site and forms a small hydrophilic cavity [Tosha 2013]
pH optimum in Pseudomonas aeruginosa: 7.5 (assay at) [Toyofuku 2008]
Temperature optimum in Pseudomonas aeruginosa: 30 °C (assay at) [Toyofuku 2008]
Crystal structure in Pseudomonas aeruginosa: all-atom molecular dynamics simulations within an explicit membrane/solvent environment reveal two possible proton transfer pathways leading from the periplasm to the active site, while no pathways from the cytoplasmic side are found, consistently with the experimental observations that the enzyme is not a proton pump. One of the pathways is blocked in the crystal structure and requires small structural rearrangements to allow for water channel formation. That pathway is equivalent to the functional periplasmic cavity postulated in cbb3 oxidase [Pisliakov 2012]; crystal structure analysis, PDB ID 3O0R [Tosha 2013]
Natural substrates and products in Fusarium oxysporum: 2 nitric oxide + reduced acceptor -> nitrous oxide + acceptor + H2O [Shimizu 2002, Hendriks 2000, Shimizu 2000, Singh 1998, Okamoto 1997, Toritsuka 1997]; NO + NADH -> N2O + H2O + NAD+ [Daiber 2005]; nitric oxide + NADH + H+ -> nitrous oxide + NAD+ (cytochrome P450nor is a nitric oxide reductase involved in fungal denitrification) [Zhang 2008]
Substrates and products in Fusarium oxysporum: 2 nitric oxide + reduced acceptor -> nitrous oxide + acceptor + H2O (NAD(P)H and NAD(P)+ as electron donor/acceptor) [Hendriks 2000, Shimizu 2000, Toritsuka 1997]; NO + NADH -> N2O + H2O + NAD+ (very little activity with NADPH) [Daiber 2005]; nitric oxide + NADH -> nitrous oxide + NAD+ + H2O [Lehnert 2006]
Cofactors in Fusarium oxysporum: heme [Shimizu 2002, Hendriks 2000, Shimizu 2000, Singh 1998, Okamoto 1997, Toritsuka 1997, Lehnert 2006]; NADH [Hendriks 2000, Shimizu 2000, Okamoto 1997, Toritsuka 1997, Zhang 2008]
Metals and ions in Fusarium oxysporum: Fe [Shimizu 2002, Hendriks 2000, Shimizu 2000, Okamoto 1997, Toritsuka 1997]; Fe (preparation of heme-reconstituted enzyme with different types of unnatural heme as 2,4-diethylheme, 2,4-deuteroheme and 2,4-diacetylheme) [Singh 1998]; Fe3+ (the tautomer Fe(III)-ON(OH2)(NO) is the catalytically productive species that spontaneously cleaves the N-OH2 bond forming N2O and H2O in a highly exergonic reaction) [Lehnert 2006]
KM in Fusarium oxysporum: 0.06 mM for NO (NADH as electron acceptor) [Toritsuka 1997]; 0.22 mM for NADH [Toritsuka 1997]
kcat in Fusarium oxysporum: 211 s-1 for NO (native enzyme) [Singh 1998]; 525 s-1 for NO (NADH as electron acceptor) [Toritsuka 1997]
Localisation in Fusarium oxysporum: soluble [Daiber 2005]
Variants in Fusarium oxysporum: S286T (7% activity of wild-type) [Shimizu 2000]; S286V (1% activity of wild-type) [Shimizu 2000]; A239K (6% activity of modified soluble wild-type enzyme) [Okamoto 1997]; A242K (42% activity of modified soluble wild-type enzyme) [Okamoto 1997]; G240K (63% activity of modified soluble wild-type enzyme) [Okamoto 1997]; M244K (60% activity of modified soluble wild-type enzyme) [Okamoto 1997]; M247K (130% activity of modified soluble wild-type enzyme) [Okamoto 1997]; N241K (38% activity of modified soluble wild-type enzyme) [Okamoto 1997]; N246K (45% activity of modified soluble wild-type enzyme) [Okamoto 1997]; T243H (8% activity of modified soluble wild-type enzyme) [Okamoto 1997]; T243K (12% activity of modified soluble wild-type enzyme) [Okamoto 1997]; T243R (17% activity of modified soluble wild-type enzyme) [Okamoto 1997]
Subunits in Fusarium oxysporum: monomer (1 * 46000) [Daiber 2005]
Molecular weight in Fusarium oxysporum: 46000 Da (1 * 46000) [Daiber 2005]
Crystal structure in Fusarium oxysporum: in the ferric resting and in the ferrous carbonmonoxy states, at 1.0 and 1.05 A resolution, respectively [Shimizu 2002]; at cryogenic temperature -173°C wild-type, S286V- and S286T-mutant [Shimizu 2000]; sitting drop vapour diffusion, crystals diffract to less than 2.0 A [Daiber 2005]
Cloning in Fusarium oxysporum: expressed in the soluble fraction of Escherichia coli JM109, modified N-terminus, 92% activity of wild-type [Okamoto 1997]; expression in Escherichia coli [Zhang 2008]
Natural substrates and products in Halomonas halodenitrificans: 2 nitric oxide + reduced acceptor -> nitrous oxide + acceptor + H2O [Koutny 2000, Sakurai 1997, Grant 1984]; 2 nitric oxide + reduced acceptor -> nitrous oxide + acceptor + H2O (cytochrome c as mediator) [Hendriks 2000]
Substrates and products in Halomonas halodenitrificans: 2 nitric oxide + reduced acceptor -> nitrous oxide + acceptor + H2O (as electron donors phenazine methosulfate, N,N,N',N'-tetramethyl-1,4-benzendiamine, N,N,N',N'-tetramethyl-1,4-benzendiamine together with horse cytochrome c) [Koutny 2000]; 2 nitric oxide + reduced acceptor -> nitrous oxide + acceptor + H2O (ascorbate/phenazine methosulfate as electron donors) [Grant 1984]; 2 nitric oxide + reduced acceptor -> nitrous oxide + acceptor + H2O [Sakurai 2005]
Cofactors in Halomonas halodenitrificans: heme [Koutny 2000, Hendriks 2000, Sakurai 2005]; cytochrome c [Sakurai 2017]; heme (subunit NorB contains a low-spin heme b center, a high-spin heme b3 center, and a non-heme FeB center) [Sakurai 2017]
Metals and ions in Halomonas halodenitrificans: Fe (2 heme b, 1 heme c and 1 non-heme) [Koutny 2000, Sakurai 1997]; Fe [Hendriks 2000]; Fe3+ (contains ferric heme b3 and FeB centers) [Sakurai 2005]; Fe2+ (subunit NorB contains a low-spin heme b center, a high-spin heme b3 center, and a non-heme FeB center) [Sakurai 2017]
Inhibitors (-) in Halomonas halodenitrificans: NO (substrate inhibition) [Koutny 2000]
Specific activity in Halomonas halodenitrificans: 22.2 µmol/min/mg [Sakurai 1997]
Function in Halomonas halodenitrificans: malfunction (recombinant truncated NOR exhibits the same spectroscopic properties and reactivity to NO and O2 as wil-type NOR, although its enzymatic activity toward NO is considerably decreased) [Sakurai 2017]; Halomonas halodenitrificans nitric oxide reductase (NOR) is the membrane-bound heterodimer complex of NorC, which contains a low-spin heme c center, and NorB, which contains a low-spin heme b center, a high-spin heme b3 center, and a non-heme FeB center [Sakurai 2017]; physiological function (NO reductase (NOR) protects denitrifying bacteria from NO, which is highly toxic, by converting it to N2O) [Sakurai 2017]
Localisation in Halomonas halodenitrificans: membrane [Koutny 2000, Hendriks 2000, Sakurai 1997]; inner membrane (NorB is themembrane-spanning subunit) [Sakurai 2017]
Variants in Halomonas halodenitrificans: construction of a truncated soluble domain of NorC, NorC* (DELTAMet1-Val37), by deletion of the 84 5'-terminal nucleotides of gene norC. The mutant NorC exhibits spectra typical of a low-spin heme c. In addition, NorC* functions as the acceptor of an electron from a cytochrome c isolated from the periplasm of Halomonas halodenitrificans and small reducing reagents. The redox potential of NorC* shifted ca. 40mV in the negative direction from that of wild-type NorC. Recombinant NOR exhibits the same spectroscopic properties and reactivity to NO and O2 as wil-type NOR, although its enzymatic activity toward NO is considerably decreased [Sakurai 2017]
Subunits in Halomonas halodenitrificans: dimer [Koutny 2000, Hendriks 2000]; dimer (1 * 20000 + 1 * 42000, SDS-PAGE) [Sakurai 1997]; heterodimer (membrane-bound heterodimer complex of NorC, which contains a low-spin heme c center, and NorB, which contains a low-spin heme b center, a high-spin heme b3 center, and a non-heme FeB center. NorB is themembrane-spanning subunit, it contains 12alpha-helices) [Sakurai 2017]
Molecular weight in Halomonas halodenitrificans: 20000 Da (1 * 20000 + 1 * 42000, SDS-PAGE) [Sakurai 1997]; 42000 Da (1 * 20000 + 1 * 42000, SDS-PAGE) [Sakurai 1997]
pH optimum in Halomonas halodenitrificans: 5.3 [Grant 1984]
pH range in Halomonas halodenitrificans: 5.5-8 [Sakurai 2005]
Cloning in Halomonas halodenitrificans: gene norC, recombinant expression of wild-type and mutant NorC subunits in Escherichia coli strain BL21(DE3) [Sakurai 2017]
Purification in Halomonas halodenitrificans: with n-dodecyl-beta-D-maltoside [Sakurai 1997]; recombinant wild-type and mutant NorC subunits from Escherichia coli strain BL21(DE3) by anion exchange chromatography, gel filtration, and again ion exchange chromatography [Sakurai 2017]
Natural substrates and products in Cutaneotrichosporon cutaneum: 2 nitric oxide + reduced acceptor -> nitrous oxide + acceptor + H2O [Zhang 2001]; nitric oxide + NAD(P)H + H+ -> nitrous oxide + NAD(P)+ + H2O (cytochrome P450nor is a nitric oxide reductase involved in fungal denitrification) [Zhang 2008]
Cofactors in Cutaneotrichosporon cutaneum: heme [Zhang 2001]; NADH (enzyme activity measured in intact cells) [Zhang 2001]; NADPH (enzyme activity measured in intact cells) [Zhang 2001]; NADH [Zhang 2008]; NADPH [Zhang 2008]
Metals and ions in Cutaneotrichosporon cutaneum: Fe [Zhang 2001]
Specific activity in Cutaneotrichosporon cutaneum: 245 µmol/min/mg (with NADPH as electron donor) [Zhang 2001]; 295 µmol/min/mg (with NADH as electron donor) [Zhang 2001]
Localisation in Cutaneotrichosporon cutaneum: mitochondrion [Zhang 2001, Zhang 2008]
Subunits in Cutaneotrichosporon cutaneum: monomer (1 + 43000, SDS-PAGE) [Zhang 2001]; x * 43000, SDS-PAGE [Zhang 2008]
Molecular weight in Cutaneotrichosporon cutaneum: 43000 Da (SDS-PAGE) [Zhang 2001]; 43000 Da (x * 43000, SDS-PAGE) [Zhang 2008]
Cloning in Cutaneotrichosporon cutaneum: expression in Escherichia coli [Zhang 2008]
Application in Cutaneotrichosporon cutaneum: environmental protection (mantains global environmental homeostasis) [Zhang 2001]
Natural substrates and products in Cupriavidus necator: 2 nitric oxide + reduced acceptor -> nitrous oxide + acceptor + H2O (quinol-oxidising enzyme) [Koutny 2000, Hendriks 2000]; 2 nitric oxide + reduced acceptor -> nitrous oxide + acceptor + H2O [Cramm 1999, Cramm 1997]
Substrates and products in Cupriavidus necator: 2 nitric oxide + reduced acceptor -> nitrous oxide + acceptor + H2O (ascorbate and phenazine methosulfate, NADH, NADH/menadione, NADH/duroquinone, NADH/2,3-dimethoxy-5-methyl-1,4-benzoquinone and N,N,N',N'-tetramethyl-1,4-benzendiamine/ascorbate as electron donors) [Cramm 1999]
Cofactors in Cupriavidus necator: heme [Koutny 2000, Hendriks 2000, Cramm 1999]; NADH [Hendriks 2000, Cramm 1999]
Metals and ions in Cupriavidus necator: Fe [Koutny 2000, Hendriks 2000, Cramm 1999]
Specific activity in Cupriavidus necator: 0.16 µmol/min/mg (with NADH and 2,3-dimethoxy-5-methyl-1,4-benzoquinone as electron donors) [Cramm 1999]; 0.22 µmol/min/mg (with N,N,N',N'-tetramethyl-1,4-benzendiamine and ascorbate as electron donors) [Cramm 1999]; 0.78 µmol/min/mg (with NADH and duroquinone as electron donors) [Cramm 1999]; 1.53 µmol/min/mg (with NADH as electron donor) [Cramm 1999]; 2.27 µmol/min/mg (with NADH and menadione as electron donors) [Cramm 1999]; 2.79 µmol/min/mg (with ascorbate and phenazine methosulfate as electron donors) [Cramm 1999]
Subunits in Cupriavidus necator: monomer (1 + 43000, SDS-PAGE) [Koutny 2000]; monomer (no NorC gene upstream NorB, contains an extension including two additional transmembrane spans and a (putative) periplasmic domain) [Hendriks 2000, Cramm 1999, Cramm 1997]
Molecular weight in Cupriavidus necator: 75000 Da (SDS-PAGE) [Cramm 1999]; 84500 Da (amino acid composition) [Cramm 1999]
Natural substrates and products in Fusarium lichenicola: 2 nitric oxide + reduced acceptor -> nitrous oxide + acceptor + H2O [Toritsuka 1997]; nitric oxide + NADH + H+ -> nitrous oxide + NAD+ + H2O (cytochrome P450nor is a nitric oxide reductase involved in fungal denitrification) [Zhang 2008]
Substrates and products in Fusarium lichenicola: 2 nitric oxide + reduced acceptor -> nitrous oxide + acceptor + H2O (NAD(P)H and NAD(P)+ as electron donor/acceptor) [Toritsuka 1997]; nitric oxide + NADH + H+ <=> nitrous oxide + NAD+ + H2O [Toritsuka 1997]
Cofactors in Fusarium lichenicola: heme [Toritsuka 1997]; NADH [Toritsuka 1997, Zhang 2008]; NADPH [Toritsuka 1997]
Metals and ions in Fusarium lichenicola: Fe [Toritsuka 1997]
KM in Fusarium lichenicola: 0.02 mM for NO (NADH as electron acceptor, cNor1) [Toritsuka 1997]; 0.15 mM for NO (NADH and NADPH as electron acceptors, cNor2) [Toritsuka 1997]; 0.32 mM for NADH (cNor1) [Toritsuka 1997]; 0.32 mM for NADPH (cNor2) [Toritsuka 1997]; 0.71 mM for NADH (cNor2) [Toritsuka 1997]
kcat in Fusarium lichenicola: 400 s-1 for NO (NADH as electron acceptor, cNor2) [Toritsuka 1997]; 533 s-1 for NO (NADH as electron acceptor, cNor1) [Toritsuka 1997]; 667 s-1 for NO (NADPH as electron acceptor, cNor2) [Toritsuka 1997]
Natural substrates and products in Thermus thermophilus: 2 nitric oxide + 2 ferrocytochrome c + 2 H+ -> nitrous oxide + 2 ferricytochrome c + H2O [Bricio 2014]
Substrates and products in Thermus thermophilus: 2 nitric oxide + reduced acceptor -> nitrous oxide + acceptor + H2O [Blomberg 2006b]
Cofactors in Thermus thermophilus: heme [Blomberg 2006b]; cytochrome c (heme containing, dependent on, cytochrome c type NO reductase) [Bricio 2014]
Metals and ions in Thermus thermophilus: Cu (active binding site containing CuB) [Blomberg 2006b]; Fe2+ (heme) [Bricio 2014]
KM in Thermus thermophilus: steady-state kinetics of recombinant wild-type and mutant enzymes [Bricio 2014]
Function in Thermus thermophilus: evolution (the Nor enzymes belong to the same heme-copper oxidase superfamily as the O2-reducing cytochrome oxidases) [Bricio 2014]; metabolism (reduction of NO to N2O by denitrifiying bacteria is catalyzed either by a monomeric quinol-nitric oxide reductase (qNor, EC 1.7.5.2) or by a heterodimeric cytochrome c-dependent nitric oxide reductase (cNor), composed of three subunits encoded on single genes in one cotranscribed gene cluster, direct interactions between NorH and the NorCB complex. NOR are the main enzymes involved in the reduction of NO during the denitrification process) [Bricio 2014]
Localisation in Thermus thermophilus: membrane (cNOR enzyme is integral to the membrane) [Bricio 2014]
Source tissue in Thermus thermophilus: Distribution of nor genes in diverse Thermus thermophilus strains, overview [Bricio 2014]
pH optimum in Thermus thermophilus: 7.7 (assay at) [Bricio 2014]
Temperature optimum in Thermus thermophilus: 42-60 °C (assay at) [Bricio 2014]
Cloning in Thermus thermophilus: genes norC and norB encoding the two enzyme subunits of enzyme cNor, and gene norH, a third gene enclosed into the gene cluster that is cotranscribed in a single mRNA from an inducible promoter. NorH constitutes a third subunit of the cNor, recombinant expression of His-tagged isolated NorH, of His-tagged wild-type enzyme cNOR, and of His-tagged NorH-deficient cNOR in Escherichia coli [Bricio 2014]
Purification in Thermus thermophilus: recombinant His-tagged NorH, wild-type cNOR, and mutant cNOR lacking norH by nickel affinity chromatography from Escherichia coli [Bricio 2014]

Enzyme: EC 1.7.2.5: nitric oxide reductase (cytochrome c).
Protein in Pseudomonas aeruginosa: studied in [Hendriks 2000, Shapleigh 1987, Kumita 2004, Barraud 2006, Kakishima 2007, Toyofuku 2008, Giardina 2008, Blomberg 2013, Blomberg 2016, Blomberg 2017a, Blomberg 2018]; strain PA01 [Zumft 2005]; norC (Q59646) (nitric oxide reductase subunit C) [Pisliakov 2012]; norB (Q59647), norC (Q59646) (large subunit B and small subunit C encoded by genes norB and norC) [Tosha 2013]
Names used in Pseudomonas aeruginosa: NO reductase [Barraud 2006, Kakishima 2007, Toyofuku 2008]; NorCB [Barraud 2006]; NorB [Zumft 2005]; nitric oxide reductase [Kakishima 2007, Toyofuku 2008, Giardina 2008]; NOR [Toyofuku 2008]; cNOR [Tosha 2013, Blomberg 2016, Blomberg 2017a, Blomberg 2018]; membrane-integrated nitric oxide reductase [Tosha 2013]; cytochrome c dependent nitric oxide reductase [Blomberg 2016, Blomberg 2017a]; cytochrome c-dependent NO reductase [Blomberg 2018]
Protein in Fusarium oxysporum: studied in [Shimizu 2002, Hendriks 2000, Shimizu 2000, Singh 1998, Okamoto 1997, Toritsuka 1997, Daiber 2005, Lehnert 2006]; CYP55A1 (P23295) [Zhang 2008]
Names used in Fusarium oxysporum: P450nor [Daiber 2005, Lehnert 2006, Zhang 2008]; nitric oxide reductase [Lehnert 2006]; NOR [Lehnert 2006]; Fnor [Zhang 2008]; nitric oxide reductase cytochrome [Zhang 2008]
Protein in Halomonas halodenitrificans: studied in [Koutny 2000, Hendriks 2000, Sakurai 1997, Grant 1984, Sakurai 2005, Zumft 2005]; norC (O50651) (small subunit encoded by gene norC; formerly Paracoccus halodenitrificans) [Sakurai 2017]
Names used in Halomonas halodenitrificans: nitric oxide reductase [Sakurai 2005, Sakurai 2017]; NOR [Sakurai 2005]; NorB [Zumft 2005]
Protein in Cutaneotrichosporon cutaneum: strain JCM2391, dependent on O2 supply [Zhang 2001]; CYP55A4 (Q96WS9) [Zhang 2008]
Names used in Cutaneotrichosporon cutaneum: nitric oxide reductase cytochrome [Zhang 2008]; P450nor [Zhang 2008]; Tnor [Zhang 2008]
Protein in Cupriavidus necator: formerly Alcaligenes eutrophus strain H16 [Koutny 2000]; studied in [Hendriks 2000, Zumft 2005]; contains two NO reductase enzymes named norB and norZ, that are located the former on the megaplasmid pHG1 and the latter on chromosomal DNA; formerly Alcaligenes eutrophus strain H16 [Cramm 1999]; contains two NO reductase enzymes named norB and norZ, that are located the former on the megaplasmid pHG1 and the latter on chromosomal DNA [Cramm 1997]
Names used in Cupriavidus necator: NO reductase [Zumft 2005]; NorZ [Zumft 2005]
Protein in Fusarium lichenicola: contains two isozymes named cNor1 and cNor2 [Toritsuka 1997]; CYP55A2 (Q00616), CYP55A3 (Q12599) [Zhang 2008]
Names used in Fusarium lichenicola: Cnor1 [Zhang 2008]; Cnor2 [Zhang 2008]; nitric oxide reductase cytochrome [Zhang 2008]; P450nor [Zhang 2008]
Protein in Thermus thermophilus: studied in [Blomberg 2006b]; D5GU62, D5GU63 (genes norC and norB encoding the two enzyme subunits) [Bricio 2014]
Names used in Thermus thermophilus: ba3-oxidase (heme-copper oxidase with nitric oxid reductase activity) [Blomberg 2006b]; NOR [Blomberg 2006b]; cNOR [Bricio 2014]; cytochrome c type NOR [Bricio 2014]; cytochrome c-dependent nitric oxide reductase [Bricio 2014]

References:
[Shimizu 2002] Shimizu, H.; Park, S.Y.; Shiro, Y.; Adachi, S. X-ray structure of nitric oxide reductase (cytochrome P450nor) at atomic resolution (2002), Acta Crystallogr. Sect. D, 58, 81-89.
[Zhang 2001] Zhang, L.; Takaya, N.; Kitazume, T.; Kondo, T.; Shoun, H. Purification and cDNA cloning of nitric oxide reductase cytochrome P450nor (CYP55A4) from Trichosporon cutaneum (2001), Eur. J. Biochem., 268, 3198-3204.
[Koutny 2000] Koutny, M. From no-confidence to nitric oxide acknowledgment: a story of bacterial nitric-oxide reductase (2000), Folia Microbiol. (Praha), 45, 197-203.
[Hendriks 2000] Hendriks, J.; Oubrie, A.; Castresana, J.; Urbani, A.; Gemeinhardt, S.; Saraste, M. Nitric oxide reductases in bacteria (2000), Biochim. Biophys. Acta, 1459, 266-273.
[Shimizu 2000] Shimizu, H.; Obayashi, E.; Gomi, Y.; Arakawa, H.; Park, S.Y.; Nakamura, H.; Adachi, S.I.; Shoun, H.; Shiro, Y. Proton delivery in NO reduction by fungal nitric-oxide reductase. Cryogenic crystallography, spectroscopy, and kinetics of ferric-NO complexes of wild-type and mutant enzymes (2000), J. Biol. Chem., 275, 4816-4826.
[Cramm 1999] Cramm, R.; Pohlmann, A.; Friedrich, B. Purification and characterization of the single-component nitric oxide reductase from Ralstonia eutropha H16 (1999), FEBS Lett., 460, 6-10.
[Singh 1998] Singh, U.P.; Obayashi, E.; Takahashi, S.; Iizuka, T.; Shoun, H.; Shiro, Y. The effects of heme modification on reactivity, ligand binding properties and iron-coordination structures of cytochrome P450nor (1998), Biochim. Biophys. Acta, 1384, 103-111.
[Okamoto 1997] Okamoto, N.; Tsuruta, K.; Imai, Y.; Tomura, D.; Shoun, H. Fungal P450nor: expression in Escherichia coli and site-directed mutagenesis at the putative distal region (1997), Arch. Biochem. Biophys., 337, 338-344.
[Toritsuka 1997] Toritsuka, N.; Shoun, H.; Singh, U.P.; Park, S.Y.; Iizuka, T.; Shiro, Y. Functional and structural comparison of nitric oxide reductases from denitrifying fungi Cylindrocarpon tonkinense and Fusarium oxysporum (1997), Biochim. Biophys. Acta, 1338, 93-99.
[Sakurai 1997] Sakurai, N.; Sakurai, T. Isolation and characterization of nitric oxide reductase from Paracoccus halodenitrificans (1997), Biochemistry, 36, 13809-13815.
[Cramm 1997] Cramm, R.; Siddiqui, R.A.; Friedrich, B. Two isofunctional nitric oxide reductases in Alcaligenes eutrophus H16 (1997), J. Bacteriol., 179, 6769-6777.
[Shapleigh 1987] Shapleigh, J.P.; Davies, K.J.P.; Payne, W.J. Detergent inhibition of nitric-oxide reductase activity (1987), Biochim. Biophys. Acta, 911, 334-340.
[Grant 1984] Grant, M.A.; Cronin, S.E.; Hochstein, L.I. Solubilization and resolution of the membrane-bound nitrite reductase from Paracoccus halodenitrificans into nitrite and nitric oxide reductases (1984), Arch. Microbiol., 140, 183-186.
[Daiber 2005] Daiber, A.; Shoun, H.; Ullrich, V. Nitric oxide reductase (P450nor) from Fusarium oxysporum (2005), J. Inorg. Biochem., 99, 185-193.
[Kumita 2004] Kumita, H.; Matsuura, K.; Hino, T.; Takahashi, S.; Hori, H.; Fukumori, Y.; Morishima, I.; Shiro, Y. NO reduction by nitric-oxide reductase from denitrifying bacterium Pseudomonas aeruginosa (2004), J. Biol. Chem., 279, 55247-55254.
[Sakurai 2005] Sakurai, T.; Nakashima, S.; Kataoka, K.; Seo, D.; Sakurai, N. Diverse NO reduction by Halomonas halodenitrificans nitric oxide reductase (2005), Biochem. Biophys. Res. Commun., 333, 483-487.
[Blomberg 2006b] Blomberg, L.M.; Blomberg, M.R.; Siegbahn, P.E. A theoretical study on nitric oxide reductase activity in a ba(3)-type heme-copper oxidase (2006), Biochim. Biophys. Acta, 1757, 31-46.
[Barraud 2006] Barraud, N.; Hassett, D.J.; Hwang, S.H.; Rice, S.A.; Kjelleberg, S.; Webb, J.S. Involvement of nitric oxide in biofilm dispersal of Pseudomonas aeruginosa (2006), J. Bacteriol., 188, 7344-7353.
[Lehnert 2006] Lehnert, N.; Praneeth, V.K.; Paulat, F. Electronic structure of iron(II)-porphyrin nitroxyl complexes: molecular mechanism of fungal nitric oxide reductase (P450nor) (2006), J. Comput. Chem., 27, 1338-1351.
[Zumft 2005] Zumft, W.G. Nitric oxide reductases of prokaryotes with emphasis on the respiratory, heme-copper oxidase type (2005), J. Inorg. Biochem., 99, 194-215.
[Kakishima 2007] Kakishima, K.; Shiratsuchi, A.; Taoka, A.; Nakanishi, Y.; Fukumori, Y. Participation of nitric oxide reductase in survival of Pseudomonas aeruginosa in LPS-activated macrophages (2007), Biochem. Biophys. Res. Commun., 355, 587-591.
[Zhang 2008] Zhang, L.; Shoun, H. Purification and functional analysis of fungal nitric oxide reductase cytochrome P450nor (2008), Methods Enzymol., 437, 117-133.
[Toyofuku 2008] Toyofuku, M.; Nomura, N.; Kuno, E.; Tashiro, Y.; Nakajima, T.; Uchiyama, H. Influence of the Pseudomonas Quinolone Signal on Denitrification in Pseudomonas aeruginosa (2008), J. Bacteriol., 190, 7947-7956.
[Giardina 2008] Giardina, G.; Rinaldo, S.; Johnson, K.A.; Di Matteo, A.; Brunori, M.; Cutruzzolà, F. NO sensing in Pseudomonas aeruginosa: structure of the transcriptional regulator DNR (2008), J. Mol. Biol., 378, 1002-1015.
[Blomberg 2013] Blomberg, M.R.; Siegbahn, P.E. Why is the reduction of NO in cytochrome c dependent nitric oxide reductase (cNOR) not electrogenic? (2013), Biochim. Biophys. Acta, 1827, 826-833.
[Pisliakov 2012] Pisliakov, A.; Hino, T.; Shiro, Y.; Sugita, Y. Molecular dynamics simulations reveal proton transfer pathways in cytochrome C-dependent nitric oxide reductase (2012), PLoS Comput. Biol., 8, e1002674.
[Bricio 2014] Bricio, C.; Alvarez, L.; San Martin, M.; Schurig-Briccio, L.A.; Gennis, R.B.; Berenguer, J. A third subunit in ancestral cytochrome c-dependent nitric oxide reductases (2014), Appl. Environ. Microbiol., 80, 4871-4878 .
[Tosha 2013] Tosha, T.; Shiro, Y. Crystal structures of nitric oxide reductases provide key insights into functional conversion of respiratory enzymes (2013), IUBMB Life, 65, 217-226 .
[Blomberg 2016] Blomberg, M.R.; Siegbahn, P.E. Improved free energy profile for reduction of NO in cytochrome c dependent nitric oxide reductase (cNOR) (2016), J. Comput. Chem., 37, 1810-1818 .
[Sakurai 2017] Sakurai, N.; Kataoka, K.; Sugaya, N.; Shimodaira, T.; Iwamoto, M.; Shoda, M.; Horiuchi, H.; Kiyono, M.; Ohta, Y.; Triwiyono, B.; Seo, D.; Sakurai, T. Heterologous expression of Halomonas halodenitrificans nitric oxide reductase and its N-terminally truncated NorC subunit in Escherichia coli (2017), J. Inorg. Biochem., 169, 61-67 .
[Blomberg 2017a] Blomberg, M. Can reduction of NO to N2O in cytochrome c dependent nitric oxide reductase proceed through a trans-mechanism? (2017), Biochemistry, 56, 120-131 .
[Blomberg 2018] Blomberg, M.R.A.; Aedelroth, P. Mechanisms for enzymatic reduction of nitric oxide to nitrous oxide - A comparison between nitric oxide reductase and cytochrome c oxidase (2018), Biochim. Biophys. Acta Bioenerg., 1859, 1223-1234 .